dihydrokainic acid
organism not stated, Comparative Toxicogenomics Database, MeSH C020889

Interactions in context:
- dihydrokainic acid inhibits the reaction [copper(II)(1,10-phenanthroline)3 results in decreased activity of SLC1A2 protein mutant form] (PMID 11724778)
